LPS lipid A biosynthesis in Streptococcus pyogenes serotype M5 (strain Manfredo)

Class: Bacterial outer membrane biogenesis

Member: Bifunctional protein GlmU, gene glmU (SpyM51503), UniProt A2RG45, EC 2.7.7.23, 2.3.1.157
  alpha-D-glucosamine 1-phosphate + acetyl-CoA = N-acetyl-alpha-D-glucosamine 1-phosphate + CoA + H(+) [RHEA:13725]
  N-acetyl-alpha-D-glucosamine 1-phosphate + UTP + H(+) = UDP-N-acetyl-alpha-D-glucosamine + diphosphate [RHEA:13509]
  Cofactors: Mg(2+)
  Location: Cytoplasm
  Evidence for the pathway: by sequence model
